Gluconeogenesis in Drosophila simulans (Fruit fly)

Class: Carbohydrate biosynthesis

Member: Triosephosphate isomerase, gene Tpi, UniProt Q7JNS1, EC 5.3.1.1
  D-glyceraldehyde 3-phosphate = dihydroxyacetone phosphate [RHEA:18585]
